2-haloacid dehalogenase (configuration-retaining)
EC 3.8.1.11
Class: Hydrolases > Acting on halide bonds > In carbon-halide compounds
Systematic name: (S)-2-haloacid dehalogenase (configuration-retaining)
Also called: 2-haloalkanoic acid dehalogenase; 2-haloalkanoid acid halidohydrolase; DL-2-haloacid dehalogenase; DL-DEXr

[Reaction]
(1) (S)-2-haloacid + H2O = (S)-2-hydroxyacid + halide
(2) (R)-2-haloacid + H2O = (R)-2-hydroxyacid + halide

[Reactions in KEGG]
(S)-2-Haloacid + H2O <=> (S)-2-Hydroxyacid + Halide (R07309)
(R)-2-Haloacid + H2O <=> (R)-2-Hydroxyacid + Halide (R07310)

[Substrates]
(S)-2-haloacid; H2O; (R)-2-haloacid

[Products]
(S)-2-hydroxyacid; halide; (R)-2-hydroxyacid

[Comment]
Dehalogenates both (S)- and (R)-2-haloalkanoic acids to the corresponding (S)- and (R)-hydroxyalkanoic acids, respectively, with retention of configuration at C-2. [See also EC 3.8.1.2 (S)-2-haloacid dehalogenase, EC 3.8.1.9 (R)-2-haloacid dehalogenase and EC 3.8.1.10 2-haloacid dehalogenase (configuration-inverting)]

[History]
EC 3.8.1.11 created 2003

[References]
Weightman AJ et al. Stereospecificity of 2-monochloropropionate dehalogenation by the two dehalogenases of Pseudomonas putida PP3: evidence for two different dehalogenation mechanisms. J Gen Microbiol 128:1755-62 (1982) PMID:7142958
Soda K et al. Bacterial 2-haloacid dehalogenases: Structures and catalytic properties. Pure Appl Chem 68:2097-2103 (1996)
